Regulon: VanR regulon
Species: Comamonas testosteroni KF-1
Database: RegPrecise 3
Biological process: Vanillate utilization
Effector: Vanillate
Regulator family: GntR/Others
Regulator locus tag: CtesDRAFT_3110
Regulog: VanR - Comamonadaceae
Regulator type: Transcription factor
Regulation mode: repressor
Size: 6 genes in 2 operons
Method: comparative genomics reconstruction; positions are relative to the first gene's start codon

Regulated operons:
- CtesDRAFT_4799-CtesDRAFT_4800-CtesDRAFT_4801-CtesDRAFT_4802. Site: TGTTTACA at -150 (score 4.1). Genes: CtesDRAFT_4799: ABC transporter permease protein; CtesDRAFT_4800: ABC transporter permease protein; CtesDRAFT_4801: ABC transporter ATP-binding protein; CtesDRAFT_4802: ABC transporter ATP-binding protein.
- vanR-vanA. Sites: TGTATACA at -111 (score 4.9); TGTATACA at -46 (score 4.9). Genes: vanR (CtesDRAFT_3110): Transcriptional regulator for vanillate metabolism, GntR family; vanA (CtesDRAFT_3109): Vanillate O-demethylase oxygenase subunit (EC 1.14.13.82).
